MNXR145164: long-chain-3-hydroxyacyl-CoA dehydrogenase

Reaction: NADH + 3-Oxoacyl-CoA = (S)-3-Hydroxyacyl-CoA + NAD(+)
Not balanced or not checked.
Compounds:
- NADH (MNXM10; chebi:57945), C21H27N7O14P2, charge -2, SMILES NC(=O)C1=CN([C@@H]2O[C@H](COP(=O)([O-])OP(=O)([O-])OC[C@H]3O[C@@H](N4C=NC5=C4N=CN=C5N)[C@H](O)[C@@H]3O)[C@@H](O)[C@H]2O)C=CC1
- 3-Oxoacyl-CoA (MNXM1105943; biggM:3oacoa), C24H33N7O18P3S*, charge -4, SMILES [*]C(=O)CC(=O)SCCNC(=O)CCNC(=O)[C@H](O)C(C)(C)COP(=O)([O-])OP(=O)([O-])OC[C@H]1O[C@@H](N2C=NC3=C2N=CN=C3N)[C@H](O)[C@@H]1OP(=O)([O-])[O-]
- (S)-3-Hydroxyacyl-CoA (MNXM729191; biggM:3hacoa)
- NAD(+) (MNXM8; chebi:57540), C21H26N7O14P2, charge -1, SMILES NC(=O)C1=CC=C[N+]([C@@H]2O[C@H](COP(=O)([O-])OP(=O)([O-])OC[C@H]3O[C@@H](N4C=NC5=C4N=CN=C5N)[C@H](O)[C@@H]3O)[C@@H](O)[C@H]2O)=C1
EC numbers: 1.1.1.211 (long-chain-3-hydroxyacyl-CoA dehydrogenase); 1.1.1.35 (3-hydroxyacyl-CoA dehydrogenase)

The same reaction in each source database:
- BiGG HACDp: H+ + Nicotinamide adenine dinucleotide - reduced + 3-Oxoacyl-CoA = Nicotinamide adenine dinucleotide + (S)-3-Hydroxyacyl-CoA
